Data on one enzyme class from the literature (BRENDA) (part 1 of 3)
Reaction: linoleate + O2 = (8R,9Z,12Z)-8-hydroperoxyoctadeca-9,12-dienoate

Natural substrates and products:
- the dioxygenase-cytochrome P450 homologue oxidizes oleic and linoleic acids in analogy with 7,8-linoleate diol synthases (LDSs), but with the additional biosynthesis of 8,11-dihydroxylinoleic acid; Colletotrichum graminicola, Colletotrichum graminicola M1.001, Colletotrichum graminicola M1.001 / M2 / FGSC 10212 [Sooman 2015]
- linoleate + O2 -> (8R,10E,12Z)-8-hydroperoxy-10,12-octadecadienoate; Gaeumannomyces graminis [Brodowsky 1994a, Brodowsky 1994b, Su 1995, Oliw 1999, Hoffmann 2010]
- linoleate + O2 -> (8R,9Z,12Z)-8-hydroperoxy-9,12-octadecadienoate; Gaeumannomyces graminis, Gaeumannomyces graminis var. graminis, Gaeumannomyces graminis var. avenae [Su 1996, Su 1998, Brodowsky 1992, Garscha 2008a]
- linoleate + O2 -> (8R,9Z,12Z)-8-hydroperoxy-9,12-octadecadienoate (i.e. (9Z,12Z)-octadeca-9,12-dienoate); Gaeumannomyces graminis, Gaeumannomyces graminis var.graminis, Aspergillus fumigatus, Aspergillus clavatus [Hamberg 1994, Garscha 2009, Hoffmann 2010, Jernerén 2010]
- linoleate + O2 -> (8R,9Z,12Z)-8-hydroperoxy-9,12-octadecadienoate (the enzyme is involved in the regulation of the life cycle of Aspergillus nidulans. Synthesis of the psi factor (8R,9Z,12Z)-8-hydroperoxy-9,12-octadecadienoate, that influences the development of the asexual conidiophores and sexual cleistothecia); Aspergillus nidulans [Brodhun 2009]
- linoleate + O2 -> (8R,9Z,12Z)-8-hydroperoxyoctadeca-9,12-dienoate; Colletotrichum gloeosporioides, Colletotrichum gloeosporioides KACC 40961, Gaeumannomyces graminis, Penicillium oxalicum, Penicillium oxalicum KCTC 6440 [Seo 2016a, Seo 2016b, Oliw 2018a, Seo 2019]
- linoleate + O2 -> (8R,9Z,12Z)-8-hydroperoxyoctadeca-9,12-dienoate (all-cis-9,12-octadecadienoic acid); Aspergillus fumigatus [Hoffmann 2010]
- linoleate <=> (7S,8S,9Z,12Z)-7,8-dihydroxyoctadeca-9,12-dienoate; Colletotrichum graminicola [Sooman 2015]
- oleate + O2 -> (9Z)-7,8-dihydroxyoctadeca-9-enoic acid; Colletotrichum graminicola [Sooman 2015]

Substrates and products:
- bifunctional enzyme, the second domain isomerizes the product (8R,9Z,12Z)-8-hydroperoxy-9,12-octadecadienoate to (7S,8S,9Z,12Z)-5,8-dihydroxyoctadeca-9,12-dienoate, cf. EC 5.4.4.6; Colletotrichum gloeosporioides, Colletotrichum gloeosporioides KACC 40961 [Seo 2016a]
- enzyme metabolizes fatty acids to hydroperoxides with broad substrate specificity. Products show R configuration at the (n-10) positions. Fatty acids of the n-3 series are oxidized less efficiently and often to hydroperoxides with an R configuration at both (n-10) and (n-7) positions; Fusarium oxysporum, Fusarium oxysporum Fo5176 [Sooman 2015]
- enzyme oxidizes oleic and linoleic acids in analogy with 7,8-linoleate diol synthases, but with the additional biosynthesis of 8,11-dihydroxylinoleic acid; Colletotrichum graminicola, Colletotrichum graminicola M1.001, Colletotrichum graminicola M1.001 / M2 / FGSC 10212 [Sooman 2015]
- no substrate: gamma-linolenoate; Colletotrichum graminicola, Colletotrichum graminicola M1.001, Colletotrichum graminicola M1.001 / M2 / FGSC 10212 [Sooman 2015]
- the Ile and Trp conjugates of linoleate are not oxidized at C-8. The enzyme oxidizes the linoleate-Ile conjugate to 9- and 13-HODE-Ile and to 9(10)- and 12(13)epoxyalcohols. The alpha-linolenic acid-Ile conjugate is transformed to 9-, 13-, and 16-HOTrE-Ile in a ratio of 0.4:0.3:1, respectively; Gaeumannomyces graminis [Oliw 2018a]
- the bifunctional enzyme converts linoleic acid to a product, identified as (9Z,12Z)-7,8-dihydroxyoctadeca-9,12-dienoic acid (7,8-DiHODE) by liquid chromatography-mass spectrometry/mass spectrometry (LC-MS/MS) and nuclear magnetic resonance (NMR) spectroscopy. The specific activity and catalytic efficiency (kcat/Km) of 7,8-diol synthase for the conversion of fatty acid to dihydroxy fatty acid follows the descending order linoleic acid, alpha-linolenic acid, and oleic acid, indicating that the enzyme is a 7,8-linoleate diol synthase (7,8-LDS). The reaction via (9Z,12Z)-8-hydroperoxyoctadeca-9,12-dienoic acid (8-HPODE) as an intermediate and the accumulation of 8-HPODE is due to a higher 8-dioxygenase activity in the N-terminal domain than hydroperoxide isomerase activity in the C-terminal domain, EC 5.4.4.6. 8-HPODE is subsequently isomerized to (7S,8S,9Z,12Z)-dihydroxyoctadeca-9,12-dienoic acid (7,8-DiHODE) or (5S,8R,9Z,12Z)-dihydroxyoctadeca-9,12-dienoic acid (5,8-DiHODE) by the C-terminal hydroperoxide isomerase domain of diol synthase; Colletotrichum gloeosporioides, Colletotrichum gloeosporioides KACC 40961 [Seo 2016b]
- the bifunctional enzyme converts linoleic acid to a product, identified as (9Z,12Z)-7,8-dihydroxyoctadeca-9,12-dienoic acid (7,8-DiHODE) by liquid chromatography-mass spectrometry/mass spectrometry (LC-MS/MS) and nuclear magnetic resonance (NMR) spectroscopy. The specific activity and catalytic efficiency (kcat/Km) of 7,8-diol synthase for the conversion of fatty acid to dihydroxy fatty acid follows the descending order linoleic acid, alpha-linolenic acid, oleic acid, and palmitoleic acid, indicating that the enzyme is a 7,8-linoleate diol synthase (7,8-LDS). Substrate specificity, overview. The reaction via (9Z,12Z)-8-hydroperoxyoctadeca-9,12-dienoic acid (8-HPODE) as an intermediate and the accumulation of 8-HPODE is due to a higher 8-dioxygenase activity in the N-terminal domain than hydroperoxide isomerase activity in the C-terminal domain, EC 5.4.4.6. 8-HPODE is subsequently isomerized to (9Z,12Z)-7S,8S-dihydroxyoctadeca-9,12-dienoic acid (7,8-DiHODE) or (5R,8R,9Z,12Z)-5,8-dihydroxyoctadeca-9,12-dienoic acid (5,8-DiHODE) by the C-terminal hydroperoxide isomerase domain of diol synthase. No activity with conjugated linoleic acid, docosapentaenoic acid, and docosahexaenoic acid, and no isomerase activity and no whole enzyme acitivity, but dioxygenase activity with eicosenoic acid, eicosadienoic acid, dihomo-gamma-linolenic acid, and arachidonic acid; Colletotrichum gloeosporioides, Colletotrichum gloeosporioides KACC 40961 [Seo 2016a]
- the bifunctional enzyme forms (7S,8S)-7,8-dihydroxylinoleic acid from (8R)-hydroperoxylinoleic acid by intramolecular oxygen transfer. Linoleate diol synthases are fungal dioxygenase-cytochrome P450 fusion enzymes. P450 hydroxylases usually contain an acid-alcohol pair in the I-helices for the heterolytic scission of O2 and formation of compound I, i.e. Por+-Fe(IV)=O, and water. The function of the acid-alcohol pair appears to be replaced by a different amide residue, Asn938 of 7,8-LDS, for heterolysis of (8R,9Z,12Z)-8-hydroperoxyoctadeca-9,12-dienoate to generate compound I; Gaeumannomyces graminis [Hoffmann 2013]
- the bifunctional enzyme forms 5S,8S-dihydroxylinoleic acid from (8R)-hydroperoxylinoleic acid by intramolecular oxygen transfer. Linoleate diol synthases are fungal dioxygenase-cytochrome P450 fusion enzymes. P450 hydroxylases usually contain an acid-alcohol pair in the I-helices for the heterolytic scission of O2 and formation of compound I, i.e. Por+-Fe(IV)=O, and water. The function of the acid-alcohol pair appears to be replaced by a different amide residue, Gln890 of 5,8-LDS, for heterolysis of (8R,9Z,12Z)-8-hydroperoxyoctadeca-9,12-dienoate to generate compound I; Aspergillus fumigatus [Hoffmann 2013]
- the enzyme forms (5S,8R)-5,8-dihydroxylinoleic acid from (8R)-hydroperoxylinoleic acid by intramolecular oxygen transfer. Linoleate diol synthases are fungal dioxygenase-cytochrome P450 fusion enzymes; Aspergillus fumigatus [Hoffmann 2013]
- the recombinant enzyme expressed in insect cells, oxygenates 16:1n-7, 18:1n-7, 18:2n-6, 18:3n-3, 20:1n-9, 20:1n-11, and 20:2n-6 at the allylic carbon closest to the carboxyl group; Gaeumannomyces graminis [Hoffmann 2010]
- (11Z)-icos-11-enoic acid + O2 -> 10-hydroperoxyeicosenoic acid; Aspergillus nidulans [Brodhun 2009]
- (11Z)-icosa-11-enoate + O2 -> ?; Aspergillus fumigatus [Hoffmann 2010]
- (11Z,14Z)-icosa-11,14-dienoic acid + O2 -> (11Z,14Z)-10-hydroperoxyeicosa-11,14-dienoic acid; Aspergillus nidulans [Brodhun 2009]
- (11Z,14Z)-icosa-11,14-dienoic acid + O2 -> ?; Aspergillus fumigatus [Hoffmann 2010]
- (11Z,14Z,17Z)-icosa-11,14,17-trienoic acid + O2 -> (11Z,14Z,17Z)-10-hydroperoxyeicosa-11,14,17-trienoic acid; Aspergillus nidulans [Brodhun 2009]
- (R)-8-hydroperoxy-(9Z,12Z)-octadecadienoate + O2 -> (8R,11R)-8,11-dihydroperoxy-(9Z,12Z)-octadecadienoate + (7R,8R)-7,8-dihydroperoxy-(9Z,12Z)-octadecadienoate; Colletotrichum graminicola, Colletotrichum graminicola M1.001, Colletotrichum graminicola M1.001 / M2 / FGSC 10212 [Sooman 2015]
- alpha-linolenate + O2 -> (8R,9Z,12Z)-8-hydroperoxy-9,12,15-octadecatrienoate; Colletotrichum gloeosporioides [Seo 2016a]
- alpha-linolenate + O2 -> (9Z,12Z,15Z)-7,8-dihydroperoxyoctadeca-9,12,15-trienoate (via (9Z,12Z,15Z)-8-hydroperoxyoctadeca-9,12,15-trienoate, whole enzyme reaction); Colletotrichum gloeosporioides [Seo 2016b]
- alpha-linolenate + O2 -> (9Z,12Z,15Z)-7,8-dihydroxyoctadeca-9,12,15-trienoic acid (via (9Z,12Z,15Z)-8-hydroperoxyoctadeca-9,12,15-trienoic acid, best substrate with respect to whole enzyme activity); Colletotrichum gloeosporioides [Seo 2016a]
- alpha-linolenate + O2 -> (9Z,12Z,15Z)-8-hydroperoxyoctadeca-9,12,15-trienoate (dioxygenase reaction of the N-terminal domain); Colletotrichum gloeosporioides [Seo 2016b]
- alpha-linolenate + O2 -> ?; Aspergillus fumigatus [Hoffmann 2010]
- alpha-linolenic acid + O2 -> (6S,8R,9Z,12Z,15Z)-dihydroxy-9,12,15-octadecatrienoic acid; Penicillium oxalicum, Penicillium oxalicum KCTC 6440 [Seo 2019]
- alpha-linolenic acid + O2 -> (6Z,8E,12Z)-10-hydroperoxyoctadecatrienoic acid; Blastomyces dermatitidis [Oliw 2020]
- alpha-linolenic acid + O2 -> 8(9)epoxy-10-hydroxy-(12Z,15Z)-octadecadienoate; Gaeumannomyces graminis [Oliw 2018a]
- alpha-linolenic acid + O2 -> ?; Colletotrichum graminicola, Colletotrichum graminicola M1.001, Colletotrichum graminicola M1.001 / M2 / FGSC 10212 [Sooman 2015]
- arachidonate + O2 -> (5Z,8Z,11Z,14Z)-8-hydroxyeicosa-5,8,11,14-tetraenoic acid; Colletotrichum gloeosporioides [Seo 2016a]
- arachidonic acid + O2 -> (R)-10-hydroxyarachidonic acid; Fusarium oxysporum, Fusarium oxysporum Fo5176 [Sooman 2015]
- arachidonic acid + O2 -> 8-hydroxyarachidonic acid; Colletotrichum gloeosporioides [Seo 2016a]
- dihomo-gamma-linolenate + O2 -> (8Z,11Z,14Z)-8-hydroxyeicosa-8,11,14-trienoic acid; Colletotrichum gloeosporioides [Seo 2016a]
- dihomo-gamma-linolenic acid + O2 -> 8-hydroxydihomo-gamma-linolenic acid; Colletotrichum gloeosporioides [Seo 2016a]
- docosapentaenoic acid + O2 -> (R)-10-hydroperoxy-docosapentaenoic acid; Fusarium oxysporum, Fusarium oxysporum Fo5176 [Sooman 2015]
- eicosadienoate + O2 -> (11Z,14Z)-8-hydroxyeicosa-11,14-dienoic acid; Colletotrichum gloeosporioides [Seo 2016a]
- eicosadienoic acid + O2 -> 8-hydroxyeicosadienoic acid; Colletotrichum gloeosporioides [Seo 2016a]
- eicosenoate + O2 -> (11Z)-8-hydroxyeicosa-11-enoic acid; Colletotrichum gloeosporioides [Seo 2016a]
- eicosenoic acid + O2 -> 8-hydroxyeicosenoic acid; Colletotrichum gloeosporioides [Seo 2016a]
- elaidate + O2 -> ?; Aspergillus fumigatus [Hoffmann 2010]
- gamma-linolenic acid + O2 -> (R)-8-hydroxy-gamma-linolenic acid; Fusarium oxysporum, Fusarium oxysporum Fo5176 [Sooman 2015]
- linoleate + O2 -> (7S,8S)-7,8-dihydroxy-(9Z,12Z)-octadecadienoic acid; Colletotrichum gloeosporioides, Colletotrichum gloeosporioides KACC 40961 [Seo 2016a, Seo 2016b]
- linoleate + O2 -> (8E,12Z)-10-hydroperoxyoctadeca-8,12-dienoic acid + (8R,9Z,12Z)-8-hydroperoxyoctadeca-9,12-dienoate; Blastomyces dermatitidis [Oliw 2020]
- linoleate + O2 -> (8R)-hydroxy-(9Z,12Z)-octadecadienoic acid; Rhizoctonia solani, Rhizoctonia solani 123E [Oliw 2018b]
- linoleate + O2 -> (8R,10E,12Z)-8-hydroperoxy-10,12-octadecadienoate (i.e. (9Z,12Z)-octadeca-9,12-dienoate); Gaeumannomyces graminis [Hoffmann 2010]
- linoleate + O2 -> (8R,9Z,12Z)-8-hydroperoxy-9,12-octadecadienoate; Gaeumannomyces graminis, Colletotrichum gloeosporioides, Colletotrichum gloeosporioides KACC 40961 [Garscha 2008b, Seo 2016a]
- linoleate + O2 -> (8R,9Z,12Z)-8-hydroperoxy-9,12-octadecadienoate (H2O2 (up to 9 mM) does not support enzyme activity under anaerobic conditions); Gaeumannomyces graminis [Su 1996]
- linoleate + O2 -> (8R,9Z,12Z)-8-hydroperoxy-9,12-octadecadienoate (bifunctional enzyme with linoleic acid (8R)-dioxygenase and hydroperoxide isomerase activities. The enzyme abstracts the 8-pro-S hydrogen from linoleic acid, which is followed by antarafacial insertion of molecular oxygen at C-8 to generate 8R-hydroperoxylinoleate. The latter is then isomerized to (7S,8S,9Z,12Z)-5,8-dihydroxy-9,12-octadecadienoate by elimination of the 7-pro-S hydrogen and intramolecular suprafacial insertion of an oxygen atom from the hydroperoxide group); Gaeumannomyces graminis, Gaeumannomyces graminis var. graminis [Su 1998]
- linoleate + O2 -> (8R,9Z,12Z)-8-hydroperoxy-9,12-octadecadienoate (bifunctional enzyme with linoleic acid 8R-dioxygenase and hydroperoxide isomerase activities. The enzyme abstracts the 8-pro-S hydrogen from linoleic acid, which is followed by antarafacial insertion of molecular oxygen at C-8 to generate 8R-hydroperoxylinoleate. The latter is then isomerized to (7S,8S,9Z,12Z)-5,8-dihydroxy-9,12-octadecadienoate by elimination of the 7-pro-S hydrogen and intramolecular suprafacial insertion of an oxygen atom from the hydroperoxide group); Gaeumannomyces graminis, Gaeumannomyces graminis var. graminis [Su 1998]
- linoleate + O2 -> (8R,9Z,12Z)-8-hydroperoxy-9,12-octadecadienoate (expression in Pichia pastoris changes the position and stereospecificity of a hydroperoxide isomerase. The recombinant enzyme forms (5S,8R)-dihydroxylinoleic acid (60% 5S) and 8R,13-dihydroxyoctadeca-(9E,11E)-dienoic acid possibly due to N- or O-linked mannosides in the vicinity of the heme group, whereas the 8R-dioxygenase activity is identical with native 7,8-linoleate diol synthase); Gaeumannomyces graminis, Gaeumannomyces graminis var. avenae [Garscha 2008a]
- linoleate + O2 -> (8R,9Z,12Z)-8-hydroperoxy-9,12-octadecadienoate (i.e. (9Z,12Z)-octadeca-9,12-dienoate. Mechanism of biosynthesis: the enzyme oxidizes linoleic acid to (8R)-hydroperoxylinoleic acid and to (5S,8R)-dihydroxylinoleic acids as major products. This occurs by abstraction of the pro-S hydrogen at C-8 and antarafacial dioxygenation at C-8 or at C-10 with double bond migration. (8R,9Z,12Z)-8-Hydroperoxy-9,12-octadecadienoate is then isomerized to (5S,8R,9Z,12Z)-5,8-dihydroperoxy-9,12-octadecadienoate by abstraction of the pro-S hydrogen at C-5 of (8R,9Z,12Z)-8-hydroperoxy-9,12-octadecadienoate, respectively, followed by suprafacial oxygenation); Aspergillus clavatus [Jernerén 2010]
- linoleate + O2 -> (8R,9Z,12Z)-8-hydroperoxy-9,12-octadecadienoate (i.e. (9Z,12Z)-octadeca-9,12-dienoate. The N-terminal heme peroxidase domain might be responsible for the dioxygenase reaction as the first step of the PpoA reaction, i.e. oxidation of linoleic acid to (8R,9Z,12Z)-8-hydroperoxy-9,12-octadecadienoate as an intermediate product. The C-terminal P450 domain catalyzes the second reaction step, the isomerization of (8R,9Z,12Z)-8-hydroperoxy-9,12-octadecadienoate to (5S,8R,9Z,12Z)-5,8-dihydroperoxy-9,12-octadecadienoate, and is therefore termed the 8-hydroperoxide isomerase P450 domain); Aspergillus nidulans [Brodhun 2009]
- linoleate + O2 -> (8R,9Z,12Z)-8-hydroperoxy-9,12-octadecadienoate (i.e. (9Z,12Z)-octadeca-9,12-dienoate. The dioxygenase reaction involves stereospecific abstraction of the pro-S hydrogen from C-8 followed by antarafacial insertion of dioxygen to produce (8R)-hydroperoxylinoleic acid); Gaeumannomyces graminis, Gaeumannomyces graminis var.graminis [Hamberg 1994]
- linoleate + O2 -> (8R,9Z,12Z)-8-hydroperoxy-9,12-octadecadienoate (i.e. (9Z,12Z)-octadeca-9,12-dienoate; product: the wild-type enzyme forms 98% (8R,9Z,12Z)-8-hydroperoxy-9,12-octadecadienoate and 2% (10R,9Z,12Z)-8-hydroperoxy-9,12-octadecadienoate. The V330L mutation augments the formation of (10R,9Z,12Z)-8-hydroperoxy-9,12-octadecadienoate 3fold); Gaeumannomyces graminis [Garscha 2009]
- linoleate + O2 -> (8R,9Z,12Z)-8-hydroperoxyoctadeca-9,12-dienoate; Aspergillus fumigatus, Gaeumannomyces graminis, Paracoccidioides brasiliensis [Hoffmann 2013, Oliw 2020]
- linoleate + O2 -> (8R,9Z,12Z)-8-hydroperoxyoctadeca-9,12-dienoate (dioxygenase reaction of the N-terminal domain); Colletotrichum gloeosporioides, Colletotrichum gloeosporioides KACC 40961 [Seo 2016b]
- linoleate + O2 -> (8R,9Z,12Z)-8-hydroperoxyoctadeca-9,12-dienoate (the enzyme oxidizes linoleate and the Gly conjugate rapidly to hydroperoxides at C-8 but also at C-9 and C-13 (ratio 1:0.1:0.2, respectively) and to 7,8-diol); Gaeumannomyces graminis [Oliw 2018a]
- linoleate + O2 -> (8R,9Z,12Z)-8-hydroperoxyoctadeca-9,12-dienoic acid; Colletotrichum gloeosporioides, Fusarium oxysporum, Fusarium oxysporum Fo5176 [Seo 2016a, Sooman 2015]
- linoleate + O2 -> (R)-8-hydroperoxy-(9Z,12Z)-octadecadienoate + (8R,11R)-8,11-dihydroperoxy-(9Z,12Z)-octadecadienoate + (7R,8R)-7,8-dihydroperoxy-(9Z,12Z)-octadecadienoate; Colletotrichum graminicola [Sooman 2015]
- linoleate <=> (7S,8S,9Z,12Z)-7,8-dihydroxyoctadeca-9,12-dienoate (via (8R,9Z,12Z)-8-hydroperoxyoctadeca-9,12-dienoate, whole enzyme reaction, best substrate); Colletotrichum gloeosporioides, Colletotrichum gloeosporioides KACC 40961 [Seo 2016b]
- linoleic acid + O2 -> (6R,8R)-dihydroxy-9,12(Z,Z)-octadecadienoic acid (highest activity); Penicillium oxalicum, Penicillium oxalicum KCTC 6440 [Seo 2019]
- oleate + O2 -> (9Z)-7,8-dihydroxyoctadeca-9-enoic acid (via (9Z)-8-hydroperoxyoctadeca-9-enoic acid); Colletotrichum gloeosporioides [Seo 2016a]
- oleate + O2 -> (9Z)-7,8-dihydroxyoctadeca-9-enoic acid (via (9Z)-8-hydroperoxyoctadeca-9-enoic acid, whole enzyme reaction); Colletotrichum gloeosporioides [Seo 2016b]
- oleate + O2 -> (9Z)-8-hydroperoxyoctadec-9-enoate; Aspergillus nidulans, Colletotrichum gloeosporioides, Colletotrichum gloeosporioides KACC 40961 [Brodhun 2009, Seo 2016a]
- oleate + O2 -> (9Z)-8-hydroperoxyoctadeca-9-enoic acid (dioxygenase reaction of the N-terminal domain); Colletotrichum gloeosporioides [Seo 2016b]
- oleate + O2 -> 8-hydroperoxyoctadecamonoenoate + 7,8-dihydroxyoctadecamonoenoate; Colletotrichum graminicola [Sooman 2015]
- oleic acid + O2 -> (6R,8R,9Z)-dihydroxy-9-octadecenoic acid; Penicillium oxalicum, Penicillium oxalicum KCTC 6440 [Seo 2019]
- palmitoleate + O2 -> (9Z)-5,8-dihydroxyhexadeca-9-enoic acid (via (9Z)-dihydroperoxyhexadeca-9-enoate); Colletotrichum gloeosporioides [Seo 2016a]
- palmitoleate + O2 -> (9Z)-8-hydroperoxyhexadec-9-enoate; Aspergillus nidulans, Colletotrichum gloeosporioides, Colletotrichum gloeosporioides KACC 40961 [Brodhun 2009, Seo 2016a]
- palmitoleate + O2 -> ?; Aspergillus fumigatus [Hoffmann 2010]
- palmitoleic acid + O2 -> (6S,8R,9Z)-dihydroxy-9-hexadecenoic acid; Penicillium oxalicum, Penicillium oxalicum KCTC 6440 [Seo 2019]

Cofactors:
- cytochrome P450 (PpoA contains a high spin ferriheme. PpoA uses different heme domains to catalyze two separate reactions. Within the N-terminal heme peroxidase domain, linoleic acid is oxidized to (8R,9Z,12Z)-8-hydroperoxy-9,12-octadecadienoate by abstracting a H-atom from C-8 of the fatty acid, yielding a carbon-centered radical that reacts with molecular dioxygen. In the second reaction step, (8R,9Z,12Z)-8-hydroperoxy-9,12-octadecadienoate is isomerized within the C-terminal P450 heme thiolate domain to (5S,8R,9Z,12Z)-5,8-dihydroxy-9,12-octadecadienoate); Aspergillus nidulans [Brodhun 2009]
- heme; Gaeumannomyces graminis [Garscha 2008b]
- heme (PpoA contains a high spin ferriheme. PpoA uses different heme domains to catalyze two separate reactions. Within the N-terminal heme peroxidase domain, linoleic acid is oxidized to (8R)-hydroperoxyoctadecadienoic acid by abstracting a H-atom from C-8 of the fatty acid, yielding a carbon-centered radical that reacts with molecular dioxygen. In the second reaction step, 8-hydroperoxyoctadecadienoic acid is isomerized within the C-terminal P450 heme thiolate domain to 5,8-dihydroxyoctadecadienoic acid); Aspergillus nidulans [Brodhun 2009]
- heme (ferric hemeprotein); Gaeumannomyces graminis [Su 1998]
- heme (hemoptotein); Gaeumannomyces graminis [Oliw 1999]
- heme (the enzyme contains at least 2 mol of heme/mol of enzyme); Gaeumannomyces graminis [Su 1996]

Metals and ions:
- heme (ferric hemeprotein. The proximal heme ligand of linoleate diol synthase is tentatively identified as His379 and the important tyrosine for catalysis as residue376 (apparent consensus EFNXXXYXWH). The distal heme ligand is tentatively identified as His203 (apparent consensus THXXFXT)); Gaeumannomyces graminis [Hörnsten 1999]

Activators (+):
- CHAPS (0.5 mM, augments enzyme activity); Gaeumannomyces graminis [Oliw 1999]
- DMSO (activates the whole enzyme activity); Colletotrichum gloeosporioides [Seo 2016b]
- DMSO (the whole enzyme activity is the highest using DMSO among the organic solvents tested, and its optimal concentration is 2.5% v/v); Colletotrichum gloeosporioides [Seo 2016a]
- Tween 20 (0.04%, augments enzyme activity); Gaeumannomyces graminis [Oliw 1999]

Inhibitors (-):
- GSH (1 mM), GSSG (1 mM), EDTA (1 or 10 mM), EGTA (1 or 10 mM) and H202 (10 mM) are without effect on the 8R-dioxygenase; Gaeumannomyces graminis [Brodowsky 1994a]
- catalysis declines due to suicide inactivation; catalysis declines due to suicide inactivation. Following column chromatography, e.g. ion exchange or zinc-affinity chromatography, hydroperoxide isomerase activity is often decreased and sometimes even undetectable by TLC, whereas 8-dioxygenase activity is always present. However, storage of the enzyme for a few days on ice often restores the hydroperoxide isomerase and appeares to increase the 7,8-linoleate diol synthase activity as well; Gaeumannomyces graminis [Su 1998]
- not inhibited by 1 mM KCN. CO does not inhibit the enzyme; Gaeumannomyces graminis [Su 1996]
- sorbitol (0.75 M, 14%), glycerol (15%) and ethylene glycol (25%) do not inhibit the enzyme; Gaeumannomyces graminis [Su 1995]
- suicide inactivation, activity falls to zero within a few min although substrates were available in sufficient amounts; Aspergillus nidulans [Brodhun 2009]
- 1,10-phenanthroline (2.5 mM, 50% inhibition); Gaeumannomyces graminis [Brodowsky 1994a]
- 2-mercaptoethanol; Gaeumannomyces graminis [Brodowsky 1994a]
- 4-aminobenzamidine (1 mM, over 70% inhibition); Gaeumannomyces graminis [Su 1995]
- acetonitrile (10%, inactivation); Gaeumannomyces graminis [Su 1995]
- diclofenac (0.2 mM, over 80% inhibition); Gaeumannomyces graminis [Brodowsky 1994a]
- diethyldicarbonate; Gaeumannomyces graminis [Oliw 1999]
- dithiothreitol; Gaeumannomyces graminis [Brodowsky 1994a]
- eicosatetraynoic acid; Gaeumannomyces graminis [Brodowsky 1994a, Brodowsky 1994b]
- Emulgen 911 (0.5%, inactivation); Gaeumannomyces graminis [Su 1995]
- glycine (2%); Gaeumannomyces graminis [Su 1995]
- ICI 230,487 (0.03 mM, 58% inhibition); Gaeumannomyces graminis [Su 1995]
- Isopropanol (10%, inactivation); Gaeumannomyces graminis [Su 1995]
- linoleate-hydroxamic acid; Gaeumannomyces graminis [Brodowsky 1994a, Brodowsky 1994b]
- linoleic acid (0.1 mM, partial inactivation, may indicate product inhibition); Gaeumannomyces graminis [Su 1995]
- N-[(E)-3-(3-phenoxyphenyl)prop-2-enyl]acetohydroxamic acid (i.e. BW A4C); Gaeumannomyces graminis [Brodowsky 1994a, Brodowsky 1994b]
- N-[(E)-3-(3-phenoxyphenyl)prop-2-enyl]acetohydroxamic acid (i.e. BW A4C, more than 90% inhibition at 0.01 mM, about 50% inhibition at 0.001 mM); Gaeumannomyces graminis [Su 1996]
- N-tosyl-L-phenylalanyl chloromethyl ketone (1 mM, over 70% inhibition); Gaeumannomyces graminis [Su 1995]
- nordihydroguaiaretic acid; Gaeumannomyces graminis [Brodowsky 1994a, Brodowsky 1994b]
- paracetamol (0.03 mM, 44% inhibition); Gaeumannomyces graminis [Su 1995]
- paracetamol (0.2 mM, over 80% inhibition); Gaeumannomyces graminis [Brodowsky 1994a]
- phenylmethanesulfonyl fluoride (0.2 mM, inhibits the 8R-dioxygenase enzyme by over 85%); Gaeumannomyces graminis [Brodowsky 1994a]
- polyoxyethylene-10 lauryl ether (0.5%, inactivation); Gaeumannomyces graminis [Su 1995]
- sodium deoxycholate (0.5%, inactivation); Gaeumannomyces graminis [Su 1995]
- Tetranitromethane (0.4 mM, 50% inhibition); Gaeumannomyces graminis [Oliw 1999]
- Triton X-100 (0.5%, inactivation); Gaeumannomyces graminis [Su 1995]
- Tween 20 (0.5%, inactivation); Gaeumannomyces graminis [Su 1995]
- Tween 80 (0.5%, inactivation); Gaeumannomyces graminis [Su 1995]
- Urea (1-4 M); Gaeumannomyces graminis [Su 1995]
- zileuton; Gaeumannomyces graminis [Brodowsky 1994a, Brodowsky 1994b]

Enzyme: EC 1.13.11.60: linoleate 8R-lipoxygenase.
Class: Oxidoreductases > Acting on single donors with incorporation of molecular oxygen (oxygenases) > With incorporation of two atoms of oxygen
Synonyms: 5,8-LDS, 5,8-linoleate diol synthase, 6,8-diol synthase, 6R,8R-linoleate diol synthase, 6R,8RLDS, 7,8-diol synthase, 7,8-LDS, 7,8-linoleate diol synthase, 8(R)-dioxygenase, 8,11-hydroperoxide isomerase, 8-DOX, 8R-dioxygenase, 8R-DOX, 8R-DOX-5,8-LDS, 8R-DOX-7,8-LDS, 8R-DOX-LDS, dioxygenase-cytochrome P450, DOX-CYP, EC 1.13.11.44, EGE82165, FOXB_09952, GLRG_10013, linoleate 7,8-LDS, linoleate 8,11-LDS, linoleate diol synthase, linoleic acid 8R-dioxygenase, ODH51007, orphan DOX-CYP, PpoA
KEGG pathways: Linoleic acid metabolism
Protein:
- Gaeumannomyces graminis, Gaeumannomyces graminis var. avenae, Aspergillus clavatus, Aspergillus fumigatus, Penicillium oxalicum, Penicillium oxalicum KCTC 6440 [Brodowsky 1992, Brodowsky 1994a, Brodowsky 1994b, Su 1995, Hamberg 1994, Oliw 1999, Garscha 2008a, Garscha 2009, Hoffmann 2010, Jernerén 2010, Hoffmann 2013, Seo 2019]
- A0A074S6K6 (teleomorph Thanatephorus cucumeris); Rhizoctonia solani, Rhizoctonia solani 123E [Oliw 2018b]
- A0A0S2SWE4 (A0A0S2SWE4: i.e. Colletotrichum gloeosporioides; A0A0S2SWE4: bifunctional enzyme, the second domain isomerizes the product (8R,9Z,12Z)-8-hydroperoxy-9,12-octadecadienoate to (7S,8S,9Z,12Z)-5,8-dihydroxyoctadeca-9,12-dienoate, cf. EC 5.4.4.6); Colletotrichum gloeosporioides [Seo 2016a]
- A0A0S2SWE4 (A0A0S2SWE4: i.e. Colletotrichum gloeosporioides; A0A0S2SWE4: bifunctional enzyme, the second domain isomerizes the product (8R,9Z,12Z)-8-hydroperoxyoctadeca-9,12-dienoate to (7S,8S,9Z,12Z)-5,8-dihydroxyoctadeca-9,12-dienoate, cf. EC 5.4.4.6); Colletotrichum gloeosporioides [Seo 2016b]
- A0A0S2SWE4 (i.e. Colletotrichum gloeosporioides); Colletotrichum gloeosporioides KACC 40961 [Seo 2016a, Seo 2016b]
- A0A1E2Y953; Paracoccidioides brasiliensis [Oliw 2020]
- C1KH66; Aspergillus fumigatus [Hoffmann 2010]
- F2TE78; Blastomyces dermatitidis [Oliw 2020]
- F9FU71; Fusarium oxysporum, Fusarium oxysporum Fo5176 [Sooman 2015]
- GLRG_10013 (E3QVI1); Colletotrichum graminicola, Colletotrichum graminicola M1.001, Colletotrichum graminicola M1.001 / M2 / FGSC 10212 [Sooman 2015]
- ppoA (Q6RET3); Aspergillus nidulans [Brodhun 2009]
- Q9UUS2; Gaeumannomyces graminis, Gaeumannomyces graminis var. graminis [Su 1996, Su 1998, Hörnsten 1999, Garscha 2008b, Oliw 2018a]

References:
[Su 1996] Su, C.; Oliw, E.H. Purification and characterization of linoleate 8-dioxygenase from the fungus Gaeumannomyces graminis as anovel hemoprotein (1996), J. Biol. Chem., 271, 14112-14118.
[Su 1998] Su, C.; Sahlin, M.; Oliw, E.H. A protein radical and ferryl intermediates are generated by linoleate diol synthase, a ferric hemeprotein with dioxygenase and hydroperoxide isomerase activities (1998), J. Biol. Chem., 273, 20744-20751.
[Brodowsky 1992] Brodowsky, I.D.; Hamberg, M.; Oliw, E.H. A linoleic acid (8R)-dioxygenase and hydroperoxide isomerase of the fungus Gaeumannomyces graminis. Biosynthesis of (8R)-Hydroxylinoleic acid and (7S,8S)-dihydroxylinoleic acid from (8R)-Hydroperoxylinoleic acid (1992), J. Biol. Chem., 267, 14738-14745.
[Hörnsten 1999] Hörnsten, L.; Su, C.; Osbourn, A.E.; Garosi, P.; Hellman, U.; Wernstedt, C.; Oliw, E.H. Cloning of linoleate diol synthase reveals homology with prostaglandin H synthase (1999), J. Biol. Chem., 274, 28219-28224.
[Brodowsky 1994a] Brodowsky, I.D.; Hamberg, M.; Oliw, E.H. BW A4C and other hydroxamic acids are potent inhibitors of linoleic acid 8R-dioxygenase of the fungus Gaeumannomyces graminis (1994), Eur. J. Pharmacol., 254, 43-47.
[Brodowsky 1994b] Brodowsky, I.D.; Zhang, L.Y.; Oliw, E.H.; Hamberg, M. Linoleic acid 8R-dioxygenase and hydroperoxide isomerase of the fungus Gaeumannomyces graminis. Mechanism of catalysis and inhibition (1994), Ann. N. Y. Acad. Sci., 744, 314-316.
[Su 1995] Su, C.; Brodowsky, I.D.; Oliw, E.H. Studies on linoleic acid 8R-dioxygenase and hydroperoxide isomerase of the fungus Gaeumannomyces graminis (1995), Lipids, 30, 43-50.
[Hamberg 1994] Hamberg, M.; Zhang, L.Y.; Brodowsky, I.D.; Oliw, E.H. Sequential oxygenation of linoleic acid in the fungus Gaeumannomyces graminis: Stereochemistry of dioxygenase and hydroperoxide isomerase reactions (1994), Arch. Biochem. Biophys., 309, 77-80.
[Oliw 1999] Oliw, E.H.; Su, C.; Sahlin, M. Catalytic properties of linoleate diol synthase of the fungus Gaeumannomyces graminis: A comparison with PGH synthases (1999), Adv. Exp. Med. Biol., 469, 679-685.
[Garscha 2008a] Garscha, U.; Oliw, E. Pichia expression and mutagenesis of 7,8-linoleate diol synthase change the dioxygenase and hydroperoxide isomerase (2008), Biochem. Biophys. Res. Commun., 373, 579-583.
[Garscha 2008b] Garscha, U.; Oliw, E.H. Critical amino acids for the 8(R)-dioxygenase activity of linoleate diol synthase. A comparison with cyclooxygenases (2008), FEBS Lett., 582, 3547-3551.
[Brodhun 2009] Brodhun, F.; Goebel, C.; Hornung, E.; Feussner, I. Identification of PpoA from Aspergillus nidulans as a fusion protein of a fatty acid heme dioxygenase/peroxidase and a cytochrome P450 (2009), J. Biol. Chem., 284, 11792-11805.
[Garscha 2009] Garscha, U.; Oliw, E.H. Leucine/valine residues direct oxygenation of linoleic acid by (10R)- and (8R)-dioxygenases: expression and site-directed mutagenesis oF (10R)-dioxygenase with epoxyalcohol synthase activity (2009), J. Biol. Chem., 284, 13755-13765.
[Hoffmann 2010] Hoffmann, I.; Jerneren, F.; Garscha, U.; Oliw, E.H. Expression of 5,8-LDS of Aspergillus fumigatus and its dioxygenase domain. A comparison with 7,8-LDS, 10-dioxygenase, and cyclooxygenase (2010), Arch. Biochem. Biophys., 506, 216-222.
[Jernerén 2010] Jernerén, F.; Garscha, U.; Hoffmann, I.; Hamberg, M.; Oliw, E.H. Reaction mechanism of 5,8-linoleate diol synthase, 10R-dioxygenase, and 8,11-hydroperoxide isomerase of Aspergillus clavatus (2010), Biochim. Biophys. Acta, 1801, 503-507.
[Hoffmann 2013] Hoffmann, I.; Oliw, E.H. 7,8- and 5,8-linoleate diol synthases support the heterolytic scission of oxygen-oxygen bonds by different amide residues (2013), Arch. Biochem. Biophys., 539, 87-91.
[Seo 2016a] Seo, M.J.; Shin, K.C.; An, J.U.; Kang, W.R.; Ko, Y.J.; Oh, D.K. Characterization of a recombinant 7,8-linoleate diol synthase from Glomerella cingulate (2016), Appl. Microbiol. Biotechnol., 100, 3087-3099 .
[Seo 2016b] Seo, M.J.; Kang, W.R.; Shin, K.C.; Oh, D.K. Production of 7,8-dihydroxy unsaturated fatty acids from plant oils by whole recombinant cells expressing 7,8-linoleate diol synthase from Glomerella cingulata (2016), J. Agric. Food Chem., 64, 8555-8562 .
[Sooman 2015] Sooman, L.; Oliw, E.H. Discovery of a novel linoleate dioxygenase of Fusarium oxysporum and linoleate diol synthase of Colletotrichum graminicola (2015), Lipids, 50, 1243-1252 .
[Oliw 2020] Oliw, E.H. Linoleate diol synthase related enzymes of the human pathogens Histoplasma capsulatum and Blastomyces dermatitidis (2020), Arch. Biochem. Biophys., 696, 108669 .
[Oliw 2018a] Oliw, E.H. Polyunsaturated C18 fatty acids derivatized with Gly and Ile as an additional tool for studies of the catalytic evolution of fungal 8- and 9-dioxygenases (2018), Biochim. Biophys. Acta Mol. Cell Biol. Lipids, 1863, 1378-1387 .
[Seo 2019] Seo, M.J.; Kang, W.R.; Yang, E.J.; Shin, K.C.; Ko, Y.J.; Oh, D.K. Molecular characterization of Penicillium oxalicum 6R,8R-linoleate diol synthase with new regiospecificity (2019), Biochim. Biophys. Acta Mol. Cell Biol. Lipids, 1864, 577-586 .
[Oliw 2018b] Oliw, E.H. Biosynthesis of oxylipins by Rhizoctonia solani with allene oxide and oleate 8S,9S-diol synthase activities (2018), Lipids, 53, 527-537 .